Complex: SCF(COI1) ubiquitin ligase complex, variant CUL1-RBX1A-ASK6
Organism: Arabidopsis thaliana
Complex Portal accession: CPX-1433
Also called: Cullin-RING Ligase 1 complex; Cullin-RING ubiquitin Ligase 1 complex; Cullin-Really Interesting New Gene E3 Ligase 1; Cullin-RING E3 ubiquitin ligase 1; SCF-COI1 ubiquitin-ligase complex; CRL1 complex
Assembly: Heterotetramer

SCF(COI1) is a member of the SCF (Skp1-Cullin-F-box) E3 ubiquitin ligase family, which catalyse the last step of ubiquitination cascade, promoting transfer of ubiquitin from an E2 enzyme to form a covalent bond with a substrate lysine. It perceives jasmonate signal and degrades Jasmonate ZIM Domain (JAZ) proteins, which repress the transcription factor MYC2 (Q39204) that binds to cis-acting elements of jasmonate response genes.

Properties: CUL1 is rigid and elongated and functions as a scaffold in the complex. ASK6 binds to the N-terminal Cullin repeat region 1 of CUL1 (CR1) and acts as an adapter recruiting the F-box protein COI1 which binds jasmonate and the substrate JAZ proteins. RBX1A binds to the C-terminal cullin-homology domain of CUL1 (CH) and recruits the E2 enzyme. N-terminal tri-helical F-box motif of COI1 binds to ASK6 via its C-terminal horseshoe-shaped solenoid domain formed by 18 tandem leucine-rich repeats (LRR). The top surface of the COI1 LRR domain has three long intra-repeat loops (loop-2, loop-12 and loop-14) that are involved in hormone and polypeptide substrate binding. The short Glu200-Val220 sequence of JAZ family protein TIFY10A (Q9LMA8) functions as the JAZ1 degron. Inositol pentakisphosphate functions as a cofactor of COI1 and potentiates jasmonate perception by the complex.

Gene Ontology: jasmonic acid mediated signaling pathway (GO:0009867); response to jasmonic acid (GO:0009753); SCF ubiquitin ligase complex (GO:0019005)

Components:
1. jasmonates (CHEBI:24937), 1 copy
2. zinc(2+) (CHEBI:29105), 3 copies
3. COI1 (Coronatine-insensitive protein 1, UniProt O04197), 1 copy
4. ASK6 (SKP1-like protein 6, UniProt Q1PEF6), 1 copy
5. RBX1A (RING-box protein 1a, UniProt Q940X7), 1 copy
6. CUL1 (Cullin-1, UniProt Q94AH6), 1 copy

EC: 2.3.2.27
Evidence: biological system reconstruction evidence based on inference from background scientific knowledge used in manual assertion (ECO:0005547)
References: PMID 20927106, PMID 21554755